BioModels BIOMD0000000830: GiantsosAdams2013 - Growth of glycocalyx under static conditions

Organism: Homo sapiens
Publication: PMID 23805169
Annotated as: NCIT:C540

Giantsos-Adams2013 - Growth of glycocalyx under static conditions
This model is described in the article:
Heparan Sulfate Regrowth Profiles Under Laminar Shear Flow Following Enzymatic Degradation.
Giantsos-Adams KM, Koo AJ, Song S, Sakai J, Sankaran J, Shin JH, Garcia-Cardena G, Dewey CF.
Cell Mol Bioeng 2013 Jun; 6(2): 160-174
Abstract:
The local hemodynamic shear stress waveforms present in an artery dictate the endothelial cell phenotype. The observed decrease of the apical glycocalyx layer on the endothelium in atheroprone regions of the circulation suggests that the glycocalyx may have a central role in determining atherosclerotic plaque formation. However, the kinetics for the cells' ability to adapt its glycocalyx to the environment have not been quantitatively resolved. Here we report that the heparan sulfate component of the glycocalyx of HUVECs increases by 1.4-fold following the onset of high shear stress, compared to static cultured cells, with a time constant of 19 h. Cell morphology experiments show that 12 h are required for the cells to elongate, but only after 36 h have the cells reached maximal alignment to the flow vector. Our findings demonstrate that following enzymatic degradation, heparan sulfate is restored to the cell surface within 12 h under flow whereas the time required is 20 h under static conditions. We also propose a model describing the contribution of endocytosis and exocytosis to apical heparan sulfate expression. The change in HS regrowth kinetics from static to high-shear EC phenotype implies a differential in the rate of endocytic and exocytic membrane turnover.

Compartments: default (size 1)

Species
- HS surface: symbol s1; protein; initial 0.1; NCIT:C540
- early endosome: symbol s2; protein; initial 0.4; GO:0005769
- late endosome: symbol s3; protein; initial 0.4; GO:0005770
- golgi: symbol s6; protein; initial 0.05; fixed; NCIT:C13238
- lysosome: symbol s4; complex; initial 1.23; GO:0005764
- release: initial 0; NCIT:C42882
- shedding: initial 0

Reactions
1. De novo HS production for Golgi aparatus: golgi => HS surface
   rate = default * Function_for_k3(default, k3, s6)
   with k3 = 0.96
   NCIT:C112927
2. HS exocytosis from recycling vesicles: HS surface => early endosome
   rate = default * Function_for_k1(default, k1, s1)
   with k1 = 0.05
   NCIT:C16568
3. HS endocytosis: early endosome => HS surface
   rate = default * Function_for_k2(default, k2, s2)
   with k2 = 0.05
   NCIT:C16544
4. HS trafficking to late endosome: early endosome => late endosome
   rate = default * Function_for_k6(default, k6, s2)
   with k6 = 0.01
   NCIT:C48167
5. HS trafficking to lysosome: late endosome => lysosome
   rate = default * Function_for_k7(default, k7, s3)
   with k7 = 0.01
   NCIT:C48167
6. HS release from lysosome: lysosome => release
   rate = default * Function_for_k8(default, k8, s4)
   with k8 = 0.005
   NCIT:C42882
7. HS cell surface shedding: HS surface => shedding
   rate = default * Function_for_k4(default, k4, s1)
   with k4 = 0.033

Functions
- Function_for_k3(default, k3, s6) = s6 * default * k3 / default
- Function_for_k1(default, k1, s1) = s1 * default * k1 / default
- Function_for_k2(default, k2, s2) = s2 * default * k2 / default
- Function_for_k6(default, k6, s2) = s2 * default * k6 / default
- Function_for_k7(default, k7, s3) = s3 * default * k7 / default
- Function_for_k8(default, k8, s4) = s4 * default * k8 / default
- Function_for_k4(default, k4, s1) = s1 * default * k4 / default